A drug

Properties
Formula: C27H27NO5
Exact mass: 445.1889
Mol weight: 445.51

Efficacy
CFTR modulator

Targets
CFTR (ABCC7)

Pathways of the targets
ABC transporters (hsa02010)

This drug is Posenacaftor (USAN).
KEGG drug D11683

Classification
Target-based classification of drugs > Transporters > ABC transporters > ABCC subfamily > CFTR (ABCC7)

Comment
Treatment of cystic fibrosis

Cross-references
CAS: 2095064-05-2
PubChem: 405226549
